Lysine degradation - Homo sapiens (human)
KEGG pathway hsa00310
Organism: Homo sapiens (human) (Eukaryotes > Animals > Mammals > Primates)
Class: Metabolism > Amino acid metabolism

## Lysine degradation, lysine => saccharopine => acetoacetyl-CoA (module M00032, complete in this genome)
Step 1: L-Lysine => N6-(L-1,3-Dicarboxypropyl)-L-lysine. N6-(L-1,3-Dicarboxypropyl)-L-lysine + NADP+ + H2O <=> L-Lysine + 2-Oxoglutarate + NADPH + H+ (R00716, EC 1.5.1.8). Catalysed by alpha-aminoadipic semialdehyde synthase: AASS (10157).
Step 2: N6-(L-1,3-Dicarboxypropyl)-L-lysine <=> L-2-Aminoadipate 6-semialdehyde. N6-(L-1,3-Dicarboxypropyl)-L-lysine + NAD+ + H2O <=> L-Glutamate + L-2-Aminoadipate 6-semialdehyde + NADH + H+ (R02313, EC 1.5.1.9). Catalysed by alpha-aminoadipic semialdehyde synthase: AASS.
Step 3: L-2-Aminoadipate 6-semialdehyde => L-2-Aminoadipate. L-2-Aminoadipate 6-semialdehyde + NAD+ + H2O <=> L-2-Aminoadipate + NADH + H+ (R03102, EC 1.2.1.31). Catalysed by aldehyde dehydrogenase family 7 member A1: ALDH7A1 (501). Alternatively: L-2-Aminoadipate 6-semialdehyde + NADP+ + H2O <=> L-2-Aminoadipate + NADPH + H+ (R03103, EC 1.2.1.31). Catalysed by aldehyde dehydrogenase family 7 member A1: ALDH7A1.
Step 4: L-2-Aminoadipate <=> 2-Oxoadipate. L-2-Aminoadipate + 2-Oxoglutarate <=> 2-Oxoadipate + L-Glutamate (R01939, EC 2.6.1.39). Catalysed by kynurenine/2-aminoadipate aminotransferase: AADAT (51166).
Step 5: 2-Oxoadipate + Enzyme N6-(lipoyl)lysine => [Dihydrolipoyllysine-residue succinyltransferase] S-glutaryldihydrolipoyllysine. 2-Oxoadipate + Enzyme N6-(lipoyl)lysine <=> [Dihydrolipoyllysine-residue succinyltransferase] S-glutaryldihydrolipoyllysine + CO2 (R01940, EC 1.2.4.-). Catalysed by 2-oxoadipate dehydrogenase E1 component: DHTKD1 (55526). Alternatively: 2-Oxoadipate + Thiamin diphosphate <=> 4-Carboxy-1-hydroxybutyryl-ThPP + CO2 (R13166, EC 1.2.4.-). Catalysed by 2-oxoadipate dehydrogenase E1 component: DHTKD1. Then: 4-Carboxy-1-hydroxybutyryl-ThPP + Enzyme N6-(lipoyl)lysine <=> [Dihydrolipoyllysine-residue succinyltransferase] S-glutaryldihydrolipoyllysine + Thiamin diphosphate (R13167, EC 1.2.4.-). Catalysed by 2-oxoadipate dehydrogenase E1 component: DHTKD1.
Step 6: [Dihydrolipoyllysine-residue succinyltransferase] S-glutaryldihydrolipoyllysine => Glutaryl-CoA. Glutaryl-CoA + Enzyme N6-(dihydrolipoyl)lysine <=> CoA + [Dihydrolipoyllysine-residue succinyltransferase] S-glutaryldihydrolipoyllysine (R02571, EC 2.3.1.61). Catalysed by 2-oxoglutarate dehydrogenase E2 component (dihydrolipoamide succinyltransferase): DLST (1743).
- Alternative to steps 5-6: 2-Oxoadipate => Glutaryl-CoA. 2-Oxoadipate + CoA + NAD+ <=> Glutaryl-CoA + CO2 + NADH + H+ (R01933, EC 1.2.1.-). Catalysed by dihydrolipoyl dehydrogenase: DLD (1738); 2-oxoglutarate dehydrogenase E2 component (dihydrolipoamide succinyltransferase): DLST; 2-oxoadipate dehydrogenase E1 component: DHTKD1.
Step 7: New starting compound: Enzyme N6-(dihydrolipoyl)lysine => Enzyme N6-(lipoyl)lysine. Enzyme N6-(dihydrolipoyl)lysine + NAD+ <=> Enzyme N6-(lipoyl)lysine + NADH + H+ (R07618, EC 1.8.1.4). Catalysed by dihydrolipoyl dehydrogenase: DLD.
Step 8: From the product of step 6: Glutaryl-CoA => Crotonoyl-CoA. Glutaryl-CoA + Electron-transferring flavoprotein <=> Crotonoyl-CoA + Reduced electron-transferring flavoprotein + CO2 (R02488, EC 1.3.8.6). Catalysed by glutaryl-CoA dehydrogenase: GCDH (2639).
Step 9: Crotonoyl-CoA => (S)-3-Hydroxybutanoyl-CoA. (S)-3-Hydroxybutanoyl-CoA <=> Crotonoyl-CoA + H2O (R03026, EC 4.2.1.17). Catalysed by enoyl-CoA hydratase: ECHS1 (1892); enoyl-CoA hydratase / 3-hydroxyacyl-CoA dehydrogenase / 3,2-trans-enoyl-CoA isomerase: EHHADH (1962); enoyl-CoA hydratase / long-chain 3-hydroxyacyl-CoA dehydrogenase: HADHA (3030).
Step 10: (S)-3-Hydroxybutanoyl-CoA <=> Acetoacetyl-CoA. (S)-3-Hydroxybutanoyl-CoA + NAD+ <=> Acetoacetyl-CoA + NADH + H+ (R01975, EC 1.1.1.35). Catalysed by 3-hydroxyacyl-CoA dehydrogenase: HADH (3033); enoyl-CoA hydratase / 3-hydroxyacyl-CoA dehydrogenase / 3,2-trans-enoyl-CoA isomerase: EHHADH.

## Further reactions
- Acetoacetyl-CoA => Acetyl-CoA. 2 Acetyl-CoA <=> CoA + Acetoacetyl-CoA (R00238, EC 2.3.1.9). Catalysed by acetyl-CoA C-acetyltransferase: ACAT1 (38), ACAT2 (39).
- L-Pipecolate => (S)-2,3,4,5-Tetrahydropyridine-2-carboxylate. L-Pipecolate + Oxygen <=> (S)-2,3,4,5-Tetrahydropyridine-2-carboxylate + Hydrogen peroxide (R02204, EC 1.5.3.7). Catalysed by sarcosine oxidase / L-pipecolate oxidase: PIPOX (51268).
- Protein lysine => Procollagen 5-hydroxy-L-lysine. Protein lysine + 2-Oxoglutarate + Oxygen <=> Procollagen 5-hydroxy-L-lysine + Succinate + CO2 (R03376, EC 1.14.11.4). Catalysed by procollagen-lysine,2-oxoglutarate 5-dioxygenase 1: PLOD1 (5351); procollagen-lysine,2-oxoglutarate 5-dioxygenase 2: PLOD2 (5352); lysyl hydroxylase/galactosyltransferase/glucosyltransferase: PLOD3 (8985).
- Procollagen 5-hydroxy-L-lysine => 5-(D-Galactosyloxy)-L-lysine-procollagen. UDP-alpha-D-galactose + Procollagen 5-hydroxy-L-lysine <=> UDP + 5-(D-Galactosyloxy)-L-lysine-procollagen (R03380, EC 2.4.1.50). Catalysed by collagen beta-1,O-galactosyltransferase: COLGALT2 (23127), COLGALT1 (79709); lysyl hydroxylase/galactosyltransferase/glucosyltransferase: PLOD3.
- L-Hydroxylysine => 5-Phosphooxy-L-lysine. GTP + L-Hydroxylysine <=> GDP + 5-Phosphooxy-L-lysine (R03378, EC 2.7.1.81). Catalysed by hydroxylysine kinase: HYKK (123688).
- 5-Phosphooxy-L-lysine => L-2-Aminoadipate 6-semialdehyde. 5-Phosphooxy-L-lysine + H2O <=> L-2-Aminoadipate 6-semialdehyde + Ammonia + Orthophosphate (R10270, EC 4.2.3.134). Catalysed by 5-phosphonooxy-L-lysine phospho-lyase: PHYKPL (85007).
- Protein lysine => Protein N6-methyl-L-lysine. Protein lysine + S-Adenosyl-L-methionine <=> Protein N6-methyl-L-lysine + S-Adenosyl-L-homocysteine (R03875, EC 2.1.1.354, 2.1.1.355, 2.1.1.356, 2.1.1.357, 2.1.1.359, 2.1.1.360, 2.1.1.361, 2.1.1.364, 2.1.1.367, 2.1.1.370, 2.1.1.371, 2.1.1.60). Catalysed by [histone H3]-lysine9 N-methyltransferase (ecotropic virus integration site 1 protein): MECOM (2122); [histone H3]-lysine4 N-trimethyltransferase ASH1L: ASH1L (55870); [histone H3]-lysine4 N-trimethyltransferase MLL1: KMT2A (4297); [histone H3]-lysine4 N-trimethyltransferase MLL2: KMT2D (8085); [histone H3]-lysine4 N-trimethyltransferase MLL3: KMT2C (58508); [histone H3]-lysine4 N-trimethyltransferase MLL5: KMT2E (55904); [histone H3]-lysine9 N-trimethyltransferase SUV39H: SUV39H1 (6839), SUV39H2 (79723); [histone H3]-lysine9 N-trimethyltransferase EHMT: EHMT2 (10919), EHMT1 (79813); [histone H3]-lysine4 N-trimethyltransferase SETD1: SETD1B (23067), SETD1A (9739); [histone H3]-lysine36 N-trimethyltransferase: SETD2 (29072); [histone H3]-lysine36 N-dimethyltransferase NSD2: NSD2 (7468); [histone H3]-lysine4 N-dimethyltransferase / [histone H3]-lysine27 N-dimethyltransferase: NSD3 (54904); [histone H3]-lysine4/36 N-trimethyltransferase SMYD: SMYD1 (150572), SMYD2 (56950), SMYD3 (64754); [histone H3]-lysine79 N-trimethyltransferase: DOT1L (84444); [histone H4]-lysine20 N-methyltransferase SETD8: KMT5A (387893); [histone H3]-lysine27 N-trimethyltransferase EZH2: EZH2 (2146); [histone H3]-lysine4 N-methyltransferase: SETD7 (80854); [histone H3]-lysine9 N-trimethyltransferase PRDM2: PRDM2 (7799); [histone H3]-lysine36 N-dimethyltransferase SETMAR: SETMAR (6419); [histone H3]-lysine4 N-trimethyltransferase MLL4: KMT2B (9757); [histone H3]-lysine36 N-dimethyltransferase NSD1: NSD1 (64324); [histone H3]-lysine27 N-trimethyltransferase EZH1: EZH1 (2145); [histone H3]-lysine9 N-trimethyltransferase SETDB2: SETDB2 (83852); calmodulin-lysine N-methyltransferase: CAMKMT (79823); [histone H4]-lysine20 N-methyltransferase PRDM6: PRDM6 (93166); [histone H3]-lysine4 N-trimethyltransferase PRDM7/9: PRDM7 (11105), PRDM9 (56979); [histone H3]-lysine9 N-methyltransferase: PRDM16 (63976).
- Protein N6-methyl-L-lysine => Protein N6,N6-dimethyl-L-lysine. S-Adenosyl-L-methionine + Protein N6-methyl-L-lysine <=> S-Adenosyl-L-homocysteine + Protein N6,N6-dimethyl-L-lysine (R04866, EC 2.1.1.354, 2.1.1.355, 2.1.1.356, 2.1.1.357, 2.1.1.359, 2.1.1.360, 2.1.1.362, 2.1.1.370, 2.1.1.371, 2.1.1.60). Catalysed by [histone H3]-lysine4 N-trimethyltransferase ASH1L: ASH1L; [histone H3]-lysine4 N-trimethyltransferase MLL1: KMT2A; [histone H3]-lysine4 N-trimethyltransferase MLL2: KMT2D; [histone H3]-lysine4 N-trimethyltransferase MLL3: KMT2C; [histone H3]-lysine4 N-trimethyltransferase MLL5: KMT2E; [histone H3]-lysine9 N-trimethyltransferase SUV39H: SUV39H1, SUV39H2; [histone H3]-lysine9 N-trimethyltransferase EHMT: EHMT2, EHMT1; [histone H3]-lysine4 N-trimethyltransferase SETD1: SETD1B, SETD1A; [histone H3]-lysine36 N-trimethyltransferase: SETD2; [histone H3]-lysine36 N-dimethyltransferase NSD2: NSD2; [histone H3]-lysine4 N-dimethyltransferase / [histone H3]-lysine27 N-dimethyltransferase: NSD3; [histone H3]-lysine4/36 N-trimethyltransferase SMYD: SMYD1, SMYD2, SMYD3; [histone H3]-lysine79 N-trimethyltransferase: DOT1L; [histone H4]-N-methyl-L-lysine20 N-methyltransferase: KMT5B (51111), KMT5C (84787); [histone H3]-lysine27 N-trimethyltransferase EZH2: EZH2; [histone H3]-lysine9 N-trimethyltransferase PRDM2: PRDM2; [histone H3]-lysine36 N-dimethyltransferase SETMAR: SETMAR; [histone H3]-lysine4 N-trimethyltransferase MLL4: KMT2B; [histone H3]-lysine36 N-dimethyltransferase NSD1: NSD1; [histone H3]-lysine27 N-trimethyltransferase EZH1: EZH1; [histone H3]-lysine9 N-trimethyltransferase SETDB2: SETDB2; calmodulin-lysine N-methyltransferase: CAMKMT; [histone H3]-lysine4 N-trimethyltransferase PRDM7/9: PRDM7, PRDM9.
- Protein N6,N6-dimethyl-L-lysine => Protein N6,N6,N6-trimethyl-L-lysine. S-Adenosyl-L-methionine + Protein N6,N6-dimethyl-L-lysine <=> S-Adenosyl-L-homocysteine + Protein N6,N6,N6-trimethyl-L-lysine (R04867, EC 2.1.1.354, 2.1.1.355, 2.1.1.356, 2.1.1.359, 2.1.1.360, 2.1.1.366, 2.1.1.60). Catalysed by [histone H3]-lysine4 N-trimethyltransferase ASH1L: ASH1L; [histone H3]-lysine4 N-trimethyltransferase MLL1: KMT2A; [histone H3]-lysine4 N-trimethyltransferase MLL2: KMT2D; [histone H3]-lysine4 N-trimethyltransferase MLL3: KMT2C; [histone H3]-lysine4 N-trimethyltransferase MLL5: KMT2E; [histone H3]-lysine9 N-trimethyltransferase SUV39H: SUV39H1, SUV39H2; [histone H3]-lysine9 N-trimethyltransferase EHMT: EHMT2, EHMT1; [histone H3]-N6,N6-dimethyl-lysine9 N-methyltransferase: SETDB2, SETDB1 (9869); [histone H3]-lysine4 N-trimethyltransferase SETD1: SETD1B, SETD1A; [histone H3]-lysine36 N-trimethyltransferase: SETD2; [histone H3]-lysine36 N-dimethyltransferase NSD2: NSD2; [histone H3]-lysine4 N-dimethyltransferase / [histone H3]-lysine27 N-dimethyltransferase: NSD3; [histone H3]-lysine4/36 N-trimethyltransferase SMYD: SMYD1, SMYD2, SMYD3; [histone H3]-lysine79 N-trimethyltransferase: DOT1L; [histone H3]-lysine27 N-trimethyltransferase EZH2: EZH2; [histone H3]-lysine9 N-trimethyltransferase PRDM2: PRDM2; [histone H3]-lysine4 N-trimethyltransferase MLL4: KMT2B; [histone H3]-lysine36 N-dimethyltransferase NSD1: NSD1; [histone H3]-lysine27 N-trimethyltransferase EZH1: EZH1; calmodulin-lysine N-methyltransferase: CAMKMT; [histone H3]-lysine4 N-trimethyltransferase PRDM7/9: PRDM7, PRDM9.
- N6,N6,N6-Trimethyl-L-lysine => (3S)-3-Hydroxy-N6,N6,N6-trimethyl-L-lysine. N6,N6,N6-Trimethyl-L-lysine + 2-Oxoglutarate + Oxygen <=> (3S)-3-Hydroxy-N6,N6,N6-trimethyl-L-lysine + Succinate + CO2 (R03451, EC 1.14.11.8). Catalysed by trimethyllysine dioxygenase: TMLHE (55217).
- 4-Trimethylammoniobutanal => 4-Trimethylammoniobutanoate. 4-Trimethylammoniobutanal + NAD+ + H2O <=> 4-Trimethylammoniobutanoate + NADH + H+ (R03283, EC 1.2.1.3, 1.2.1.47). Catalysed by aldehyde dehydrogenase (NAD+): ALDH2 (217), ALDH1B1 (219), ALDH3A2 (224); aldehyde dehydrogenase family 9 member A1: ALDH9A1 (223); aldehyde dehydrogenase family 7 member A1: ALDH7A1.
- 4-Trimethylammoniobutanoate => Carnitine. 4-Trimethylammoniobutanoate + 2-Oxoglutarate + Oxygen <=> Carnitine + Succinate + CO2 (R02397, EC 1.14.11.1). Catalysed by gamma-butyrobetaine dioxygenase: BBOX1 (8424).

## Other genes on the map
- SETDB2-PHF11 (107303344): SETDB2-PHF11 readthrough

## Compounds on the reference map, across all species
Acetyl-CoA; 2-Oxoglutarate; Glycine; Succinate; L-Lysine; Thiamin diphosphate; Butanoyl-CoA; Acetoacetate; 2-Oxoadipate; Acetoacetyl-CoA; L-Pipecolate; 5-Aminopentanoate; N6-(L-1,3-Dicarboxypropyl)-L-lysine; (S)-2,3,4,5-Tetrahydropyridine-2-carboxylate; Carnitine; Glutarate; Glutaryl-CoA; D-Lysine; Crotonoyl-CoA; L-2-Aminoadipate; 5-Aminopentanamide; (R)-2-Hydroxyglutarate; (3S)-3,6-Diaminohexanoate; (S)-3-Hydroxybutanoyl-CoA; 4-Trimethylammoniobutanal; 4-Trimethylammoniobutanoate; (3S,5S)-3,5-Diaminohexanoate; Procollagen 5-hydroxy-L-lysine; (3S)-3-Hydroxy-N6,N6,N6-trimethyl-L-lysine; Cadaverine; Protein lysine; N6-Acetyl-L-lysine; 5-Acetamidopentanoate; (S)-2-Hydroxyglutarate; 6-Amino-2-oxohexanoate; 5-Oxopentanoate; 5-Phosphooxy-L-lysine; (S)-5-Amino-3-oxohexanoic acid; N6,N6,N6-Trimethyl-L-lysine; D-Lysopine; L-2-Aminoadipate 6-semialdehyde; Delta1-Piperideine-2-carboxylate; 5-(D-Galactosyloxy)-L-lysine-procollagen; (2R,5S)-2,5-Diaminohexanoate; L-3-Aminobutyryl-CoA; Protein N6-methyl-L-lysine; Protein N6,N6-dimethyl-L-lysine; Protein N6,N6,N6-trimethyl-L-lysine; 6-Acetamido-2-oxohexanoate; 2-Amino-5-oxohexanoate; [Dihydrolipoyllysine-residue succinyltransferase] S-glutaryldihydrolipoyllysine; 5-Aminopentanal; Enzyme N6-(lipoyl)lysine; Enzyme N6-(dihydrolipoyl)lysine; L-Hydroxylysine; 4-Carboxy-1-hydroxybutyryl-ThPP

## Modules complete in this genome
- Lysine degradation, lysine => saccharopine => acetoacetyl-CoA (M00032)

## Network elements
- Lysine degradation 1 (N01685): Lys+NADPH -- AASS >> ALDH7A1 >> AADAT -> 2-OA
- Lysine degradation 2 (N01686)
- Lysine degradation 3 (N01687): Glutaryl-CoA -- GCDH -> Crotonoyl-CoA

## Drugs
- Tazemetostat (USAN/INN); Tazemetostat hydrobromide (JAN/USAN); Valemetostat (INN); Valemetostat tosilate (JAN); Tulmimetostat (USAN/INN); Mevrometostat (USAN)

## Related pathways
- Citrate cycle (TCA cycle); Biotin metabolism

## References
- Vaz FM and Wanders RJ. Carnitine biosynthesis in mammals. Biochem J 361:417-29 (2002) doi:10.1042/bj3610417
- Large PJ and Robertson A. The route of lysine breakdown in Candida tropicalis. FEMS Microbiol Lett 66:209-13 (1991) PMID:1682209
